12-carboxyjasmonoyl-L-amino-acids (cpd36329) in ModelSEED biochemistry

formula C14H16NO6R, charge -2; SMILES *[C@H](NC(=O)CC1CCC(=O)C1C/C=C\CC(=O)[O-])C(=O)[O-]

Synonyms: a 12-hydroxy-12-oxojasmonoyl-L-amino acid; a 12-hydroxy-12-oxojasmonyl-L-alpha-amino acid

MetaCyc 12-carboxyjasmonoyl-L-amino-acids; ChEBI 138464

Formed in:
- O2 + Reduced flavin + 12-oxojasmonoyl-L-amino-acids <=> H2O + 2 H+ + Flavin + 12-carboxyjasmonoyl-L-amino-acids (rxn43514)
- 2 O2 + 2 Reduced flavin + CPD-19821 <=> 3 H2O + 3 H+ + 2 Flavin + 12-carboxyjasmonoyl-L-amino-acids (rxn47860)
- 2 O2 + CPD-19821 + 2 reduced [NADPH--hemoprotein reductase] <=> 3 H2O + 3 H+ + 12-carboxyjasmonoyl-L-amino-acids + 2 oxidized [NADPH--hemoprotein reductase] (rxn53816)
- O2 + 12-oxojasmonoyl-L-amino-acids + reduced [NADPH--hemoprotein reductase] <=> H2O + 2 H+ + 12-carboxyjasmonoyl-L-amino-acids + oxidized [NADPH--hemoprotein reductase] (rxn53819)